Organism: Bacillus subtilis 168
Source: SubtiWiki

Genes in order:
1. spoIIE (BSU_00640): protein serine phosphatase, septum-associated PP2C
2. yabS (BSU_00650): unknown
3. yabT (BSU_00660): Ser/Thr kinase
4. tilS (BSU_00670): tRNAIle-lysidine synthetase
5. hprT (BSU_00680): hypoxanthine phosphoribosyltransferase
6. ftsH (BSU_00690): ATP-dependent metalloprotease

Sigma factor: sigA, sigF
Activated by: spo0A

Operon: spoIIE->ftsH operon
